Caption: Mannose-binding lectin pathway and downstream effects. Initiation of the lectin pathway leads to the activation of MASP-1, which is capable of further autoactivation as well as activation of MASP-2. MASP-2 is responsible for the generation of subsequent anaphylatoxins and MAC. MASP-1 has much more relaxed substrate specificity, rendering additional effects in the coagulation and inflammatory cascades. Adapted from Dobo et al. [].
Paper: Targeting the Complement Cascade in the Pathophysiology of COVID-19 Disease. Nicole Ng, et al. J Clin Med. 2021 May;10(10):2188. PMC8158769, F3
Pathway figure: Targeting the Complement Cascade in the Pathophysiology of COVID-19 Disease
